roquefortine F (cpd31551) in ModelSEED biochemistry

formula C23H25N5O3, charge 0, mass 419.482; SMILES C=CC(C)(C)C12CC3C(=O)N/C(=C/c4cnc[nH]4)C(=O)N3C1N(OC)c1ccccc12; InChIKey UGXLTDJSORIITQ-MHWRWJLKSA-N

MetaCyc CPD-17393

Formed in:
- S-Adenosyl-L-methionine + N1-hydroxy-roquefortine C <=> S-Adenosyl-homocysteine + H+ + roquefortine F (rxn41854)
Consumed in:
- O2 + Reduced flavin + roquefortine F <=> H2O + H+ + Flavin + neoxaline (rxn43178)